MNXR180175: TR_met956_c_x

Reaction: 3-oxopropanoate (MNXM1368841) [side 1] = 3-oxopropanoate (MNXM1368841) [side 2]
Mass and charge balanced. Transport between compartments.
Compounds:
- 3-oxopropanoate (MNXM1368841; chebi:33190), C3H3O3, charge -1, SMILES O=CCC(=O)[O-]

The same reaction in each source database:
- ModelSEED rxn32503 (TR_met956_c_x): 3-Oxopropanoate [inside] = 3-Oxopropanoate [outside]
- ModelSEED rxn32507 (TR_met956_c_p): 3-Oxopropanoate [inside] = 3-Oxopropanoate [outside]
